Reaction catalysed:
- methanophenazine + coenzyme B + coenzyme M = dihydromethanophenazine + coenzyme M-coenzyme B heterodisulfide
Rhea reactions: methanophenazine + coenzyme B + coenzyme M = dihydromethanophenazine + coenzyme M-coenzyme B heterodisulfide (RHEA:18085)
Cofactors recorded on its proteins: [4Fe-4S] cluster (4), heme b (4)
Pathways recorded on its proteins:
- Cofactor metabolism; coenzyme M-coenzyme B heterodisulfide reduction; coenzyme B and coenzyme M from coenzyme M-coenzyme B heterodisulfide (8)

Swiss-Prot proteins (8 in 4 organisms):
- Methanosarcina acetivorans (strain ATCC 35395 / DSM 2834 / JCM 12185 / C2A): hdrD (Q8TSV7), hdrE (Q8TSV8)
- Methanosarcina barkeri (strain Fusaro / DSM 804): hdrD (P96797), hdrE (P96796)
- Methanosarcina mazei (strain ATCC BAA-159 / DSM 3647 / Goe1 / Go1 / JCM 11833 / OCM 88) (Methanosarcina frisia): hdrD (Q8PVW3), hdrE (Q8PVW4)
- Methanosarcina thermophila (strain ATCC 43570 / DSM 1825 / OCM 12 / VKM B-1830 / TM-1): hdrD (A0A0E3NEE1), hdrE (A0A0E3NFS5)

This is EC 1.8.98.1, dihydromethanophenazine:CoB--CoM heterodisulfide reductase.
Other names: CoB--CoM heterodisulfide reductase; heterodisulfide reductase
Class: Oxidoreductases (EC 1.-.-.-) > Acting on a sulfur group of donors (EC 1.8.-.-) > With other, known, acceptors (EC 1.8.98.-)
Comments:
- This enzyme, found in methanogenic archaea that belong to the Methanosarcinales order, regenerates CoM and CoB after the action of EC 2.8.4.1.
- It is a membrane-bound enzyme that contains (per heterodimeric unit) two distinct b-type hemes and two [4Fe-4S] clusters. cf. EC 1.8.7.3, EC 1.8.98.5, EC 1.8.98.6 and EC 1.8.98.4.
